Downstream signaling in naïve CD8+ T cells
Source: NCI Pathway Interaction Database, through Pathway Commons. Organism: Homo sapiens.
Pathway Commons derived these pairs by rule from the database's reactions. Any PMIDs belong to those reactions, and may not test the pair.

Binary relations derived from the pathway's reactions:
- Ca ++ affects CALM1 [PMID 9852580, 15381065, 15628869]; CALM2, CALM3 [PMID 9852580]; NFATC1 [PMID 1377362, 1715516, 12021260, 12351631]; NFATC2 [PMID 1377362, 1715516, 7543780, 7608202, 10788511, 11030334 and 3 more]; NFATC3 [PMID 1377362, 1715516, 8684469, 9630228, 12021260].
- GTP affects BRAF [PMID 1386920, 7758431, 8073291, 8601312, 9560161, 10976102 and 27 more]; MAPK8 [PMID 7600581, 7600582, 7652575, 8805275, 8878481, 8910292 and 43 more]; RAF1 [PMID 1386920, 1639773, 1708096, 1990291, 1996324, 7758431 and 48 more].
- sphingosine 1-phosphate affects MAPK8 [PMID 7600581, 7600582, 7652575, 8805275, 8910292, 9108083 and 18 more].
- B2M changes the state of IL2RA, IL2RG [PMID 8617294]; IL2RB; IL2 [PMID 21864514, 22429591].
- BRAF changes the state of MAP2K1 [PMID 1330321, 7565670, 7565795, 7706312, 7731720, 7731726 and 191 more]; MAP2K2 [PMID 7565670, 7565795, 7706312, 7731720, 7760801, 7760835 and 136 more].
- CALM1 changes the state of NFATC2 [PMID 1377362, 1715516, 7543780, 8631904, 8799126, 10860980 and 5 more].
- Each of CALM2, CALM3 changes the state of NFATC2 [PMID 1377362, 1715516, 7543780, 11030334, 12021260, 15121840].
- Each of CD247, CD3D, CD3E, CD3G changes the state of CALM1, CALM2, CALM3 [PMID 1883394, 8125934, 9846481, 10677043, 11287959, 11972023 and 13 more]; IL2RA, IL2RG [PMID 8617294]; IL2RB; IL2 [PMID 3093070, 8726661, 24792400].
- Each of CD8A, CD8B, HLA-A changes the state of IL2RA, IL2RG [PMID 8617294]; IL2, IL2RB.
- IFNG changes the state of CALM1 [PMID 1883394, 8125934, 9846481, 10677043, 11287959, 11972023 and 17 more]; CALM2, CALM3 [PMID 1883394, 8125934, 9846481, 10677043, 11287959, 11972023 and 13 more].
- Each of IL2, IL2RA, IL2RB, IL2RG, PIK3CA changes the state of MAP2K1, MAP2K2 [PMID 7760801, 7935374, 8394352, 10962581, 12543077].
- MAP2K1 changes the state of MAPK1 [PMID 1330321, 1381507, 3287375, 7559390, 7651428, 7898932 and 983 more]; MAPK3 [PMID 1330321, 1381507, 1835084, 3287375, 7535768, 7559390 and 1109 more].
- MAP2K2 changes the state of MAPK1 [PMID 1330321, 1381507, 3287375, 7559390, 7651428, 7898932 and 154 more]; MAPK3 [PMID 1330321, 1381507, 1835084, 3287375, 7535768, 7559390 and 1099 more].
- MAPK1 changes the state of FOS [PMID 7588633, 7816602, 10617617, 11739397, 12134156, 12972619 and 13 more]; JUN [PMID 1496019, 1922387, 7600582, 7737130, 7744008, 7992057 and 167 more].
- MAPK3 changes the state of FOS [PMID 7588633, 7816602, 10617617, 11739397, 12134156, 12972619 and 14 more]; JUN [PMID 1496019, 1922387, 7600582, 7737130, 7744008, 7992057 and 167 more].
- MAPK8 changes the state of JUN [PMID 1496019, 1922387, 7600582, 7652575, 7737130, 7744008 and 198 more].
- MAPK9 changes the state of JUN [PMID 1496019, 1922387, 7486667, 7600582, 7737130, 7744008 and 178 more].
- PRKCQ changes the state of CALM1, CALM2, CALM3 [PMID 1883394, 8125934, 9846481, 10677043, 11287959, 11972023 and 13 more]; MAPK1, MAPK3 [PMID 1330321, 1381507, 1883394, 7898932, 7992057, 8125934 and 88 more].
- RAF1 changes the state of MAP2K1 [PMID 1330321, 7565670, 7565795, 7706312, 7731720, 7731726 and 200 more]; MAP2K2 [PMID 7565670, 7565795, 7706312, 7731720, 7760801, 7760835 and 78 more].
- Each of TRAC, TRBC1 changes the state of CALM1, CALM2, CALM3 [PMID 1883394, 8125934, 9846481, 10677043, 11287959, 11972023 and 13 more]; IL2RA, IL2RG [PMID 8617294]; IL2, IL2RB.
- Each of B2M, CD247, CD3D, CD3E, CD3G, CD8A, CD8B, HLA-A, TRAC, TRBC1 controls phosphorylation of JUN [PMID 7600582, 7992057, 9184210, 9305638, 9315636, 9407028 and 11 more].
- Each of CALM1, CALM2, CALM3 controls phosphorylation of NFATC2 [PMID 1377362, 1715516, 11030334, 12021260, 15121840].
- MAP2K1 controls phosphorylation of MAPK1 [PMID 1330321, 1381507, 7559390, 7651428, 7898932, 7992057 and 938 more]; MAPK3 [PMID 1330321, 1381507, 1835084, 7535768, 7559390, 7651428 and 1060 more].
- MAP2K2 controls phosphorylation of MAPK1 [PMID 1330321, 1381507, 7559390, 7651428, 7898932, 7992057 and 110 more]; MAPK3 [PMID 1330321, 1381507, 1835084, 7535768, 7559390, 7651428 and 1059 more].
- MAPK1 controls phosphorylation of FOS [PMID 7588633, 7816602, 12134156, 12972619, 16055710, 17018293 and 8 more]; JUN [PMID 1496019, 1922387, 7600582, 7737130, 7744008, 7992057 and 160 more].
- MAPK3 controls phosphorylation of FOS [PMID 7588633, 7816602, 12134156, 12972619, 16055710, 16464862 and 9 more]; JUN [PMID 1496019, 1922387, 7600582, 7737130, 7744008, 7992057 and 160 more].
- MAPK8 controls phosphorylation of JUN [PMID 1496019, 1922387, 7600582, 7652575, 7737130, 7744008 and 188 more].
- MAPK9 controls phosphorylation of JUN [PMID 1496019, 1922387, 7486667, 7600582, 7737130, 7744008 and 178 more].
- PRKCQ controls phosphorylation of MAPK1, MAPK3 [PMID 1381507, 8376945, 10206983, 16210616]; MAPK8 [PMID 7600581, 7600582, 7652575, 8805275, 8910292, 9108083 and 18 more].
- Each of B2M, CD247, CD3D, CD3E, CD3G, CD8A, CD8B, HLA-A, TRAC, TRBC1 controls transport of IL2RA [PMID 8617294]; IL2.
- Each of CALM1, CALM2, CALM3 controls transport of NFATC2 [PMID 1377362, 1715516, 11030334, 12021260, 15121840].
- Each of EGR1, EGR4 controls expression of TNF [PMID 7982959, 8376940, 12560487, 16210616].
- ELK1 controls expression of FOS [PMID 1310326, 7588619, 7889942, 8007980, 8262053, 8386592 and 9 more].
- EOMES controls expression of IFNG, PRF1 [PMID 14605368].
- FOS controls expression of FASLG [PMID 8612134, 9395475, 10570264, 10970869, 19720122]; IFNG [PMID 7759501, 8623163, 12732656, 15814665, 16237086]; IL2RA [PMID 11927626, 12065418]; IL2 [PMID 1737937, 1740658, 8397339, 9545284, 10671476, 10878360 and 6 more].
- Each of FOSL1, JUNB controls expression of IL2 [PMID 8441422].
- Each of IFNA1, IFNA10, IFNA13, IFNA14, IFNA16, IFNA17, IFNA2, IFNA21, IFNA4, IFNA5, IFNA6, IFNA7, IFNA8, IFNAR1, IFNAR2 controls expression of IFNG [PMID 8623163, 15814665].
- IL2 controls expression of GZMB [PMID 16585578, 19446661]; IL2RA [PMID 8206753, 11485747, 16585578]; IL2RG [PMID 10477579]; PRF1 [PMID 10544201]; TNFRSF18, TNFRSF4, TNFRSF9 [PMID 16585578].
- IL2RA controls expression of GZMB, TNFRSF18, TNFRSF4, TNFRSF9 [PMID 16585578]; IL2RG [PMID 10477579]; PRF1 [PMID 10544201].
- IL2RB controls expression of GZMB, TNFRSF18, TNFRSF4, TNFRSF9 [PMID 16585578]; IL2RA [PMID 11485747, 16585578]; IL2RG [PMID 10477579]; PRF1 [PMID 10544201].
- IL2RG controls expression of GZMB, TNFRSF18, TNFRSF4, TNFRSF9 [PMID 16585578]; IL2RA [PMID 11485747, 16585578]; PRF1 [PMID 10544201].
- JUN controls expression of FASLG [PMID 8612134, 9395475, 10570264, 10970869, 19720122]; IFNG [PMID 7759501, 8623163, 8943243, 9558063, 11786644, 11801649 and 4 more]; IL2RA [PMID 11927626, 12065418, 14660657]; IL2 [PMID 1737937, 1740658, 8397339, 9545284, 10671476, 10878360 and 6 more].
- MAPK1 controls expression of FOS [PMID 1460037, 1535827, 7568005, 7889942, 9595433, 10493750 and 1 more].
- MAPK3 controls expression of FOS [PMID 1460037, 1535827, 7568005, 7889942, 9595433, 10493750 and 2 more].
- MAPK9 controls expression of IFNG [PMID 11927626, 16237086]; IL2 [PMID 1737937, 11927626, 12065418].
- NFATC1 controls expression of IFNG [PMID 8623163, 11927626, 12732656, 15814665, 16237086]; IL2RA [PMID 11927626, 12065418]; IL2 [PMID 1737937, 8397339, 8441422, 9545284, 10671476, 10878360 and 4 more]; TNF [PMID 7982959, 8376940, 12560487, 16210616].
- NFATC2 controls expression of FASLG [PMID 8612134, 9395475, 10570264, 10970869]; IFNG [PMID 8623163, 10894164, 12055628, 12732656, 14607827, 15814665 and 1 more]; IL2RA [PMID 11927626, 12065418, 16873067]; IL2 [PMID 1737937, 1740658, 8397339, 8441422, 9545284, 10671476 and 8 more]; TNF [PMID 7982959, 8376940, 12560487, 16210616].
- NFATC3 controls expression of IFNG [PMID 8623163, 12732656, 15814665, 16237086]; IL2RA [PMID 11927626, 12065418]; IL2 [PMID 1737937, 8397339, 8441422, 9545284, 10671476, 10878360 and 4 more]; TNF [PMID 7982959, 8376940, 12560487, 16210616].
- PIK3CA controls expression of FASLG [PMID 8566027].
- PRKCE controls expression of FASLG [PMID 14645153].
- PRKCQ controls expression of FASLG [PMID 10570264, 10970869, 14645153]; TNF [PMID 7982959, 8376940, 12560487, 16210616].
- Found in complexes with one another: IFNA1, IFNAR1, IFNAR2 [PMID 10049744, 10493588, 12040185, 12391192, 14681455, 15561601 and 4 more].
- Found in complexes with one another: IFNA10, IFNAR1, IFNAR2 [PMID 12040185, 14681455, 15561601, 23046138, 30936491].
- Found in complexes with one another: IFNA13, IFNAR1, IFNAR2 [PMID 12040185, 14681455, 15561601, 23046138, 30936491].
- Found in complexes with one another: IFNA14, IFNAR1, IFNAR2 [PMID 12040185, 14681455, 15561601, 23046138, 30936491].
- Found in complexes with one another: IFNA16, IFNAR1, IFNAR2 [PMID 12040185, 14681455, 15561601, 23046138, 30936491].
- Found in complexes with one another: IFNA17, IFNAR1, IFNAR2 [PMID 12040185, 14681455, 15561601, 23046138, 30936491].
- Found in complexes with one another: IFNA2, IFNAR1, IFNAR2 [PMID 12040185, 14681455, 15561601, 21854986, 23046138, 30936491].
- Found in complexes with one another: IFNA21, IFNAR1, IFNAR2 [PMID 12040185, 14681455, 15561601, 23046138, 30936491].
- Found in complexes with one another: IFNA4, IFNAR1, IFNAR2 [PMID 12040185, 14681455, 15561601, 23046138, 30936491].
- Found in complexes with one another: IFNA5, IFNAR1, IFNAR2 [PMID 12040185, 14681455, 15561601, 23046138, 30936491].
- Found in complexes with one another: IFNA6, IFNAR1, IFNAR2 [PMID 12040185, 14681455, 15561601, 23046138, 30936491].
- Found in complexes with one another: IFNA7, IFNAR1, IFNAR2 [PMID 12040185, 14681455, 15561601, 23046138, 30936491].
- Found in complexes with one another: IFNA8, IFNAR1, IFNAR2 [PMID 12040185, 14681455, 15561601, 23046138, 30936491].
- Found in complexes with one another: B2M, CD247, CD3D, CD3E, CD3G, CD8A, CD8B, HLA-A, TRAC, TRBC1 [PMID 12040176, 14681455, 15343367, 16418397, 17145893, 22081144 and 5 more].
- Found in complexes with one another: FOS, JUN, NFATC1 [PMID 7816143, 8628277, 9334186, 9443941, 9510247, 9732876 and 8 more].
- Found in complexes with one another: FOSL1, JUNB, NFATC1.
- Found in complexes with one another: EGR1, NFATC1.
- Found in complexes with one another: EGR4, NFATC1.
- Found in complexes with one another: FOS, JUN, NFATC2 [PMID 9510247, 12370307, 14668816, 14681455].
- Found in complexes with one another: FOSL1, JUNB, NFATC2.
- Found in complexes with one another: EGR1, NFATC2.
- Found in complexes with one another: EGR4, NFATC2.
- Found in complexes with one another: FOS, JUN, NFATC3.
- Found in complexes with one another: FOSL1, JUNB, NFATC3.
- Found in complexes with one another: EGR1, NFATC3.
- Found in complexes with one another: EGR4, NFATC3.
- Found in complexes with one another: IL2, IL2RA, IL2RB, IL2RG [PMID 2303462, 15561601, 16868550].
- Found in complexes with one another: ELK1, MAPK1.
- Found in complexes with one another: ELK1, MAPK3.

Genes (62): B2M, BRAF, CALM1, CALM2, CALM3, CD247, CD3D, CD3E, CD3G, CD8A, CD8B, EGR1, EGR4, ELK1, EOMES, FASLG, FOS, FOSL1, GZMB, HLA-A, IFNA1, IFNA10, IFNA13, IFNA14, IFNA16, IFNA17, IFNA2, IFNA21, IFNA4, IFNA5, IFNA6, IFNA7, IFNA8, IFNAR1, IFNAR2, IFNG, IL2, IL2RA, IL2RB, IL2RG, JUN, JUNB, MAP2K1, MAP2K2, MAPK1, MAPK3, MAPK8, MAPK9, NFATC1, NFATC2, NFATC3, PIK3CA, PRF1, PRKCE, PRKCQ, RAF1, TNF, TNFRSF18, TNFRSF4, TNFRSF9, TRAC, TRBC1
Small molecules (3): Ca ++; GTP; sphingosine 1-phosphate